Pathway figure: Proteolytic processing of APP by secretases and the spatial arrangement of APP fragments in neurons (not drawn in proportion)
Paper: Axonal transport of APP and the spatial regulation of APP cleavage and function in neuronal cells. Silke Brunholz, et al. Exp Brain Res. ;217(0):353-364. PMC3670699, F1
Text mining of the figure suggests these Homo sapiens genes: APP, NFIA, NFIB, NFIC, NFIX, ESCO1, DYNC1H1, DYNC1I1, DYNC1I2, DYNC1LI1, DYNC1LI2, DYNLL1, DYNLL2, DYNLRB1, DYNLRB2, DYNLT1, DYNLT3, DYNC2H1, DYNC2LI1, DYNLT2B, DYNC2I1, DYNC2I2, DNAI7, DNAH1, DNAH10, DNAH12, DNAH14, DNAH2, DNAH3, DNAH6, DNAH7, DNAI3, DNAI4, DNAH11, DNAH17, DNAH5, DNAH8, DNAH9, DNAI1, DNAI2, DNAL1, DNAL4, DYNLT2

Caption: Proteolytic processing of APP by secretases and the spatial arrangement of APP fragments in neurons (not drawn in proportion). a Schematic depiction of APP cleavage by secretases and the main cleavage fragments derived from APP processing. α-secretases cleave APP at a site within the Aβ peptide sequence, thus precluding cleavage by β-secretase and formation of Aβ peptides. This cleavage event gives raise to sAPPα, a soluble amino-terminal APP fragment and the C-terminal stub CTF83. BACE1 cleaves APP at the β-secretase site, yielding sAPPβ and a C-terminal fragment CTF99. sAPPβ can be processed through an unknown mechanism (question mark) to generate a 55 kDa and a 35 kDa peptide termed N-APP. CTF83 and CTF99 stubs derived from α- and β-secretase cleavages can in turn be cleaved intramembranously by γ-secretase, and their cleavage invariably results in the release of a peptide fragment comprising the intracellular domain of APP (AICD) to the cytosol. Whereas cleavage of CTF83 by γ-secretase yields a p3 peptide, cleavage of CTF99 results in the generation of Aβ peptides. b Schematic depiction of the localization and intracellular trafficking of APP and APP metabolites. 1 Major trafficking steps of APP at the biosynthetic secretory pathway. TGN Trans-Golgi network, PM plasma membrane, E endosome, L lysosome. 2 Anterograde and retrograde fast axonal transports of APP and CTFs. 3 Localization of APP and secretion of APP fragments at the synaptic compartment. See main text for a description
